Equation: dodecanoate + reduced [NADPH--hemoprotein reductase] + O2 = 7-hydroxydodecanoate + oxidized [NADPH--hemoprotein reductase] + H2O + H(+)
Left side:
- dodecanoate: CHEBI:18262; formula C12H23O2, charge -1; SMILES CCCCCCCCCCCC(=O)[O-]
- reduced [NADPH--hemoprotein reductase]: GENERIC:11964; reactive part FMNH2 (CHEBI:57618)
- O2 [dioxygen]: CHEBI:15379; formula O2, charge 0; SMILES O=O
Right side:
- 7-hydroxydodecanoate [7-hydroxylaurate]: CHEBI:84921; formula C12H23O3, charge -1; SMILES CCCCCC(O)CCCCCC(=O)[O-]
- oxidized [NADPH--hemoprotein reductase]: GENERIC:11965; reactive part FMN (CHEBI:58210)
- H2O [water]: CHEBI:15377; formula H2O, charge 0; SMILES O
- H(+) [hydron]: CHEBI:15378; formula H, charge 1; SMILES [H+]
Reaction SMILES (left to right): CCCCCCCCCCCC(=O)[O-].CC1=C(C)C=C2C(=C1)NC1=C(NC(=O)NC1=O)N2C[C@H](O)[C@H](O)[C@H](O)COP(=O)([O-])[O-].O=O>>CCCCCC(O)CCCCCC(=O)[O-].CC1=C(C)C=C2C(=C1)/N=C1/C(=O)[N-]C(=O)N=C1N2C[C@H](O)[C@H](O)[C@H](O)COP(=O)([O-])[O-].[H]O[H].[H+]
Status: approved, chemically balanced.

Enzymes curated in Swiss-Prot (4 proteins, 4 organisms):
- Arabidopsis thaliana (Mouse-ear cress): CYP703A2 (Q9LNJ4; experimental; PMID:17496121)
- Exserohilum turcicum (strain 28A) (Northern leaf blight fungus) (Setosphaeria turcica): CYP505U2 (R0IGL9; physiological direction left-to-right; experimental; PMID:36607403)
- Homo sapiens (Human): CYP4Z1 (Q86W10; physiological direction left-to-right; experimental; PMID:19090726, PMID:29018033)
- Oryza sativa subsp. japonica (Rice): CYP703A3 (Q7EZR4; experimental; PMID:24798002)

Literature: PMID:19090726, PMID:29018033, PMID:17496121, PMID:36607403

Enzyme classification: EC 1.14.14.130, laurate 7-monooxygenase
Gene Ontology function: GO:0052722 fatty acid in-chain hydroxylase activity
Cross-references: MetaCyc RXN-12186; KEGG R11054
Rhea entry RHEA:45084.
